FAM90A1: innate immunity interactions
Curated in InnateDB. Organism: Homo sapiens.

- TRIM23 interacts with FAM90A1 (physical association). two hybrid, PMID 25416956